phytyl-diphosphate:NADP+ oxidoreductase
KEGG reaction R08756

Equation
Tetrahydrogeranylgeranyl diphosphate + NADPH + H+ <=> Phytyl diphosphate + NADP+

Compounds
  NADPH (C00005, C21H30N7O17P3)
  NADP+ (C00006, C21H29N7O17P3)
  H+ (C00080, H)
  Phytyl diphosphate (C05427, C20H42O7P2)
  Tetrahydrogeranylgeranyl diphosphate (C17440, C20H40O7P2)

Substrate-product pairs
  NADPH / NADP+ (RC00001)
  Phytyl diphosphate / Tetrahydrogeranylgeranyl diphosphate (RC00522)

Enzymes
  (EC 1.3.1.-)

Orthologs
  geranylgeranyl diphosphate/geranylgeranyl-bacteriochlorophyllide a reductase (chlP, bchP, K10960): Arabidopsis AT1G74470
